dihydrotestosterone:NADP+ 17-oxidoreductase
KEGG reaction R13220

Equation:
5alpha-Androstane-3,17-dione + NADPH + H+ <=> Dihydrotestosterone + NADP+

Compounds:
- NADPH (C00005, C21H30N7O17P3)
- NADP+ (C00006, C21H29N7O17P3)
- H+ (C00080, H)
- 5alpha-Androstane-3,17-dione (C00674, C19H28O2)
- Dihydrotestosterone (C03917, C19H30O2)

Substrate-product pairs:
- 5alpha-Androstane-3,17-dione / Dihydrotestosterone (RC00127)

Pathways:
- Steroid hormone biosynthesis (map00140)
- Metabolic pathways (map01100)

Enzymes:
- 3(or 17)beta-hydroxysteroid dehydrogenase (EC 1.1.1.51)
- testosterone 17beta-dehydrogenase (NADP+) (EC 1.1.1.64)

Orthologs:
- aldo-keto reductase family 1 member C3 (AKR1C3, K04119): human AKR1C8, AKR1C3
- testosterone 17beta-dehydrogenase (NADP+) (HSD17B3, K10207): human HSD17B3
